# hsa-miR-1226-3p

Organism: Homo sapiens
Source: miRTarBase
Content: experimentally tested microRNA to target interactions; genes are those of the organism named

Repressed targets with strong evidence (1):
- MUC1 (mucin 1, cell surface associated): Immunoblot, Luciferase reporter assay, qRT-PCR (site UGCACCCUGUUUGGGCUGGUGA, UGCACCCUGUUUGGGGCGCGGA); PMID 20514397

Weak evidence from CLASH, PMID 23622248 (129):
AAMP, ABHD14B, ACIN1, ACTG1, ADAR, AKIP1, AKR1B1, ALDH1B1, AP2M1, ASCC3, ASTL, ATP2A2, ATP6AP2, ATXN2, AVL9, BAG6, BIRC5, BLMH, CABIN1, CCDC47, CEBPA, CENPF, CHD3, CKAP4, CMTR1,
CNTNAP3, CSDE1, CTDNEP1, CTNNB1, CYB5B, DDT, DUT, EDC4, EEF1A1, EHHADH, EIF3C, EPB41L1, ERCC2, EXOC8, FAM168B, FAM3C, GALNT2, GCN1, GIMAP8, GLUD2, GPAT4, GPBP1L1, H4C2, H4C3, HSP90AA1,
HSPA1B, HSPA9, HSPB8, IDH1, IGF1R, INTS11, IPO7, IRAK1, ITPR3, JUNB, KARS1, KDM2A, KIAA1671, KIF4B, LIMS1, LONRF1, LTAP1, MBTPS2, MCM2, MRPS26, NCKIPSD, NDRG3, NDUFA5, NDUFV3, NOP2,
P3H4, PAF1, PANK3, PBRM1, PFKL, PIK3R4, PIM2, PIP5K1A, PKN3, PPIA, PRPF6, PSMB2, QPRT, RABGGTB, RABL6, RACK1, RBM10, RBM27, RCC2, RLIG1, RPA2, RPL35, RPL36A, SACS, SCAMP1,
SCAMP4, SGPL1, SHISAL1, SIMC1, SLC1A5, SLC25A39, SLC35F6, SORBS2, SUN2, TBX18, TBX3, TM9SF4, TMEM25, TOP2A, TUBB4A, TUBB4B, UBE2A, UBE2G1, UBE2Q1, UQCC1, USP24, WDR1, XYLT2, ZBTB4, ZBTB40,
ZBTB7B, ZDHHC4, ZNF395, ZNF629

Weak evidence from HITS-CLIP, PMID 19536157 (16):
- ZNF154 (zinc finger protein 154)
- SNU13 (small nuclear ribonucleoprotein 13)
- MRM2 (mitochondrial rRNA methyltransferase 2)
- ARL6IP4 (ARF like GTPase 6 interacting protein 4)
- MRGPRF (MAS related GPR family member F)
- TMPRSS11BNL (TMPRSS11B N-terminal like (pseudogene))
- ZBTB39 (zinc finger and BTB domain containing 39)
- TBC1D16 (TBC1 domain family member 16)
- ATP9A (ATPase phospholipid transporting 9A)
- SLC43A1 (solute carrier family 43 member 1)
- PMPCA (peptidase, mitochondrial processing subunit alpha)
- FADS3 (fatty acid desaturase 3)
- PDIK1L (PDLIM1 interacting kinase 1 like)
- PCYT1A (phosphate cytidylyltransferase 1A, choline)
- ELMO1 (engulfment and cell motility 1)
- TRIM67 (tripartite motif containing 67)

Weak evidence from HITS-CLIP, PMID 23313552 (6):
- NUP98 (nucleoporin 98 and 96 precursor)
- CHEK1 (checkpoint kinase 1)
- INMT (indolethylamine N-methyltransferase)
- CNBP (CCHC-type zinc finger nucleic acid binding protein)
- SH3BP5 (SH3 domain binding protein 5)
- STX12 (syntaxin 12)

Weak evidence from HITS-CLIP, PMID 23706177 (2):
MSANTD1, RNF40

Weak evidence from HITS-CLIP, PMID 23824327 (20):
ANTXR1 BRMS1L C3orf36 CACNG8 CDC73 CXCL10 DHTKD1 FAM107A GABPB1 GRIK3 IGFBP5 KCNMB1 MOCOS NDUFA10 PNRC1 RNF135 TMEM250 TNFRSF9 USP1 ZNF106

Weak evidence from HITS-CLIP, PMID 27418678 (3):
GABPB2, ZC2HC1C, ZNF417

Weak evidence from HITS-CLIP, PMID 28735896 (2):
ITPA, ZNF248

Weak evidence from PAR-CLIP, PMID 20371350 (6):
TAMALIN FADS6 ZNF195 ZNF780A ZNF525 DLC1

Weak evidence from PAR-CLIP, PMID 21572407 (2):
- ATXN7L3B (ataxin 7 like 3B)
- MBD4 (methyl-CpG binding domain 4, DNA glycosylase)

Weak evidence from PAR-CLIP, PMID 22012620 (9):
- ACTN4 (actinin alpha 4)
- GPR26 (G protein-coupled receptor 26)
- IRF2BP2 (interferon regulatory factor 2 binding protein 2)
- MCUR1 (mitochondrial calcium uniporter regulator 1)
- MORF4L1 (mortality factor 4 like 1)
- PLXNA4 (plexin A4)
- SLAIN2 (SLAIN family member 2)
- SNX13 (sorting nexin 13)
- VAV3 (vav guanine nucleotide exchange factor 3)

Weak evidence from PAR-CLIP, PMID 22100165 (1):
ABLIM1

Weak evidence from PAR-CLIP, PMID 22291592 (3):
- KCNC3 (potassium voltage-gated channel subfamily C member 3)
- EHD1 (EH domain containing 1)
- ARHGEF28 (Rho guanine nucleotide exchange factor 28)

Weak evidence from PAR-CLIP, PMID 23446348 (4):
- ZNF781 (zinc finger protein 781 (pseudogene))
- ZFP69B (ZFP69 zinc finger protein B)
- RFT1 (RFT1 glycolipid translocator homolog)
- CCDC86 (coiled-coil domain containing 86)

Weak evidence from PAR-CLIP, PMID 23592263 (7):
- CDCA3 (cell division cycle associated 3)
- RPH3AL (rabphilin 3A like (without C2 domains))
- SLC36A1 (solute carrier family 36 member 1)
- MAZ (MYC associated zinc finger protein)
- SLC39A9 (solute carrier family 39 member 9)
- GNPNAT1 (glucosamine-phosphate N-acetyltransferase 1)
- GPX1 (glutathione peroxidase 1)

Weak evidence from PAR-CLIP, PMID 23708386 (2):
AATF, VPS51

Weak evidence from PAR-CLIP, PMID 24398324 (1):
UTP4

Weak evidence from PAR-CLIP, PMID 26701625 (6):
ICOSLG, WDR45B, SBK1, FGFR1, FAM53C, HSP90AB1

Weak evidence from PAR-CLIP, PMID 27292025 (7):
TERT, GLRX3, NDUFS7, SURF2, NTMT1, ITGA10, ABCG8
